Curated chemical-gene interactions, Comparative Toxicogenomics Database
Organism: Rattus norvegicus

The compound results in increased expression of mRNA:
- Pten (PMID 15646324)

The compound results in increased expression of protein:
- Pten (PMID 15646324)

Effects on cell and tissue processes:
- the compound results in decreased regulation of blood pressure, in Blood Vessels (PMID 2862255)
- [Cimetidine results in increased vasoconstriction] inhibits the reaction [the compound results in decreased regulation of blood pressure], in Blood Vessels (PMID 2862255)

Compound: Antihypertensive Agents (MeSH D000959)
